A pathway in Saccharomyces cerevisiae.

Steps of the pathway (the order is not curated; it follows the arrows of the diagram):
1. chorismate leads to prephenate (catalysed by ARO7)
2. prephenate leads to Phenylpyruvate (catalysed by PHA2)
3. prephenate leads to (carbon dioxide, water)
4. Phenylpyruvate leads to L-phenylalanine (also taking part, side not shown in the drawing: pyruvate, L-alanine; catalysed by ARO9)
5. Phenylpyruvate + L-glutamate leads to L-phenylalanine + 2-oxoglutarate (catalysed by ARO8)

Gene products (4): PHA2, ARO9, ARO8, ARO7

Small molecules: L-glutamate (CAS 56-86-0), prephenate (CAS 126-49-8), L-alanine (CHEBI:16977), Phenylpyruvate (CHEBI:30851), chorismate (CHEBI:17333), L-phenylalanine (CHEBI:17295), carbon dioxide (CHEBI:16526), water (CHEBI:15377), 2-oxoglutarate (CHEBI:16810), pyruvate (CHEBI:15361)

Pathway name: Phenylalanine biosynthesis
Organism: Saccharomyces cerevisiae. WikiPathways WP194.
Classified as: phenylalanine biosynthetic pathway

Biosynthesis of the aromatic amino acids phenylalanine, tyrosine, and tryptophan proceeds via a common pathway to chorismate, at which point the pathway branches (CITS:[Jones][1943992]).  One branch proceeds to phenylalanine and tyrosine, and the other to tryptophan (CITS:[Jones]). The phenylalanine and tyrosine branch has one reaction in common, rearrangement of chorismate to prephenate, at which point, the pathway branches again to either phenylalanine or tyrosine (CITS:[1943992])). S. cerevisiae, similar to E. coli, synthesize phenylalanine and tyrosine via the intermediate 4-hydroxyphenylpyruvate and phenylpyruvate, respectively, while some other organisms synthesize them via arogenate (CITS:[1943992]).  Aromatic amino acid biosynthesis in S. cerevisiae is controlled by a combination of feedback inhibition, activation of enzyme activity, and regulation of enzyme synthesis (CITS:[Jones][1943992]).  The carbon flow through the pathways is regulated primarily at the initial step and the branching points by the terminal end-products. The initial step of chorismate biosynthesis can be catalyzed by two isoenzymes Aro3p or Aro4p, whereby Aro3p is inhibited by phenylalanine, and Aro4p by tyrosine (CITS:[Jones][1943992]).  The first step in the phenylalanine-tyrosine branch is feedback inhibited by tyrosine and activated by tryptophan (CITS:[1943992]).  The transcriptional activator GCN4 regulates most of the genes encoding for the aromatic amino acid biosynthetic enzymes; however, no GCN4 regulation was found for ARO7 of the phenylalanine and tyrosine and branch, TYR1 of the tyrosine branch, or TRP1 of the tryptophan branch (CITS:[1943992]). 
SOURCE: SGD pathways, http://pathway.yeastgenome.org/server.html
Based on http://pathway.yeastgenome.org/biocyc/

References:
- Schnappauf G et al. (1998) Tyrosine and tryptophan act through the same binding site at the dimer interface of yeast chorismate mutase. J Biol Chem. PMID 9642265
- Urrestarazu A et al. (1998) Phenylalanine- and tyrosine-auxotrophic mutants of Saccharomyces cerevisiae impaired in transamination. Mol Gen Genet. PMID 9491082
- Iraqui I et al. (1998) Characterisation of Saccharomyces cerevisiae ARO8 and ARO9 genes encoding aromatic aminotransferases I and II reveals a new aminotransferase subfamily. Mol Gen Genet. PMID 9491083
- Braus GH (1991) Aromatic amino acid biosynthesis in the yeast Saccharomyces cerevisiae: a model system for the regulation of a eukaryotic biosynthetic pathway. Microbiol Rev. PMID 1943992